Relations of Homo sapiens MIR7152 in Comparative Toxicogenomics Database, through Pathway Commons

MIR7152 is affected by decabromodiphenyl ether [PMID 34166751].